Organism: Methanothermobacter marburgensis (strain ATCC BAA-927 / DSM 2133 / JCM 14651 / NBRC 100331 / OCM 82 / Marburg) (Methanobacterium thermoautotrophicum)

Sub-pathway: coenzyme B and coenzyme M from coenzyme M-coenzyme B heterodisulfide
Step 1 of 1: H(2):CoB-CoM heterodisulfide,ferredoxin reductase subunit A, gene hdrA (MTBMA_c17680), UniProt Q50756, EC 1.8.98.5
  coenzyme B + coenzyme M + 2 reduced [2Fe-2S]-[ferredoxin] + 2 H(+) = coenzyme M-coenzyme B heterodisulfide + 2 H2 + 2 oxidized [2Fe-2S]-[ferredoxin] [RHEA:55748] PMID:21262829, PMID:8119281
  Cofactors: [4Fe-4S] cluster, FAD
  Function: Part of a complex that catalyzes the reversible reduction of CoM-S-S-CoB to the thiol-coenzymes H-S-CoM (coenzyme M) and H-S-CoB (coenzyme B).
  Evidence for the pathway: curator inference
Step 1 of 1: H(2):CoB-CoM heterodisulfide,ferredoxin reductase subunit B, gene hdrB (MTBMA_c04500), UniProt Q50755, EC 1.8.98.5
  coenzyme B + coenzyme M + 2 reduced [2Fe-2S]-[ferredoxin] + 2 H(+) = coenzyme M-coenzyme B heterodisulfide + 2 H2 + 2 oxidized [2Fe-2S]-[ferredoxin] [RHEA:55748] PMID:21262829, PMID:8119281
  Function: Part of a complex that catalyzes the reversible reduction of CoM-S-S-CoB to the thiol-coenzymes H-S-CoM (coenzyme M) and H-S-CoB (coenzyme B).
  Evidence for the pathway: curator inference
Step 1 of 1: H(2):CoB-CoM heterodisulfide,ferredoxin reductase subunit C, gene hdrC (MTBMA_c04490), UniProt Q50754, EC 1.8.98.5
  coenzyme B + coenzyme M + 2 reduced [2Fe-2S]-[ferredoxin] + 2 H(+) = coenzyme M-coenzyme B heterodisulfide + 2 H2 + 2 oxidized [2Fe-2S]-[ferredoxin] [RHEA:55748] PMID:21262829, PMID:8119281
  Cofactors: [4Fe-4S] cluster
  Evidence for the pathway: curator inference

Pathway: coenzyme M-coenzyme B heterodisulfide reduction (cofactor metabolism) in Methanothermobacter marburgensis (strain ATCC BAA-927 / DSM 2133 / JCM 14651 / NBRC 100331 / OCM 82 / Marburg) (Methanobacterium thermoautotrophicum).
